Astrocytic Glutamate-Glutamine Uptake And Metabolism
Signed pathway graph from Reactome. Organism: Homo sapiens.
Genes (2): GLUL, SLC38A1

GLUL activates or gives rise to (+) L-Glutamine
L-Glutamate activates or gives rise to (+) L-Glutamine
SLC38A1 activates or gives rise to (+) L-Glutamine